CDC14B (CDC14 cell division cycle 14 homolog B (S. cerevisiae))
Signalling relations curated in SPIKE. Organism: Homo sapiens.

- Member of: CDC14/A/B... (family)
- Downstream: CDC14B activates (+) FZR1 by dephosphorylation [Bassermann 2009, PMID 19680264]
- Interacts with: ALK (Y2H) [PMID 17145710]; TP53 (IP) [PMID 16713569]